PTH1R-YWHAH complex
Homo sapiens, CORUM

The receptor for parathyroid hormone (PTH) and PTH-related protein (PTHrP) regulates calcium homeostasis, bone remodeling and skeletal development. 14-3-3 proteins bind to signaling proteins and act as molecular scaffolds and regulators of subcellular localization (PMID: 12595070).

Synonyms: PTH1R-14-3-3 eta complex
Functions: skeletal system development; parathyroid hormone receptor activity; G protein-coupled receptor signaling pathway; bone remodeling; calcium ion homeostasis; response to parathyroid hormone
Cell line: in vitro
Purification: gst pull down
Reference: PMID 12595070

Subunits (2):
- YWHAH (tyrosine 3-monooxygenase/tryptophan 5-monooxygenase activation protein eta): 14-3-3 protein eta
- PTH1R (parathyroid hormone 1 receptor): Parathyroid hormone/parathyroid hormone-related peptide receptor
